beta-thujone
Chlorocebus, Comparative Toxicogenomics Database, MeSH C005790

Effects on cell and tissue processes:
- beta-thujone results in increased cell death, in Kidney, Cell Line (PMID 26482939)
- beta-thujone results in increased cellular response to DNA damage stimulus, in Kidney, Cell Line (PMID 26482939)
